Curated chemical-gene interactions, Comparative Toxicogenomics Database
Organism: Caenorhabditis elegans

Interactions in context:
- FAT-3 results in decreased susceptibility to the compound analog (PMID 21308896)

Compound: Trans Fatty Acids (MeSH D044242)
